Organism: Homo sapiens
Source: CollecTRI
Content: signed transcription factor to target gene interactions collected from curated and text-mined resources

Activated targets (1):
- GH1 (growth hormone 1): ExTRI, GEREDB, SIGNOR; PMID 10687855, 8370519, 8754847

Transcription factor: ZNF292 (zinc finger protein 292)
